Rienksma2014 - Genome-scale constraint-based metabolic model of M.tuberculosis (BioModels MODEL1411110000): Nicotinate and nicotinamide metabolism
Organism: Mycobacterium tuberculosis
15 reactions and 15 genes.

- ATP + NAD+ → ADP + NADP+ in the cytoplasm. R00104 (EC 2.7.1.23), encoded by Rv1695.
- H2O + Nicotinamide ⇌ NH3 + Nicotinate in the cytoplasm. R01268 (EC 3.5.1.19), encoded by Rv2043c.
- H+ + Nicotinate + alpha-D-Ribose 1-phosphate → Orthophosphate + Nicotinate D-ribonucleoside in the cytoplasm. R02295 (EC 2.4.2.1), encoded by Rv3307.
- ATP + Nicotinate D-ribonucleoside → ADP + Nicotinate D-ribonucleotide in the cytoplasm. R03347 (EC 2.7.1.-), encoded by Rv0410c.
- ATP + Nicotinate D-ribonucleotide → Diphosphate + Deamino-NAD+ in the cytoplasm. R03005 (EC 2.7.7.18), encoded by Rv2421c.
- ATP + H2O + L-Glutamine + Deamino-NAD+ → L-Glutamate + NAD+ + Diphosphate + AMP in the cytoplasm. R00257 (EC 6.3.1.5), encoded by Rv2438c.
- ATP + NH3 + Deamino-NAD+ → NAD+ + Diphosphate + AMP in the cytoplasm. R00189 (EC 6.3.1.5), encoded by Rv2438c.
- H+ + Nicotinate + 5-Phospho-alpha-D-ribose 1-diphosphate → Diphosphate + Nicotinate D-ribonucleotide in the cytoplasm. R01724 (EC 2.4.2.11), encoded by Rv0573c.
- H+ + Quinolinate + 5-Phospho-alpha-D-ribose 1-diphosphate → CO2 + Diphosphate + Nicotinate D-ribonucleotide in the cytoplasm. R03348 (EC 2.4.2.19), encoded by Rv1596.
- H+ + NADP+ + Reduced ferredoxin → NADPH + Oxidized ferredoxin in the cytoplasm. R01195 (EC 1.18.1.2), encoded by Rv3106 or Rv0886.
- NAD+ + NADPH ⇌ NADH + NADP+ in the cytoplasm. R00112 (EC 1.6.1.1, 1.6.1.2), encoded by Rv2713 or (Rv0155 and Rv0156 and Rv0157).
- H2O + NAD+ → H+ + AMP + Nicotinamide D-ribonucleotide in the cytoplasm. R00103 (EC 3.6.1.22), encoded by Rv3199c.
- ATP + H+ + Nicotinamide D-ribonucleotide → NAD+ + Diphosphate in the cytoplasm. R00137 (EC 2.7.7.18), encoded by Rv2421c.
- H+ + alpha-D-Ribose 1-phosphate + Nicotinamide → Orthophosphate + Nicotinamide-beta-riboside in the cytoplasm. R02294 (EC 2.4.2.1), encoded by Rv3307.
- ATP + Nicotinamide-beta-riboside → H+ + ADP + Nicotinamide D-ribonucleotide in the cytoplasm. R02324 (EC 2.7.1.22), no gene assigned.